Pathway figure: Interaction of the IFNG/JAK/STAT1 and JAK/STAT3 Signalling Pathways in EGFR-Mutated Lung Adenocarcinoma Cells
Paper: The Interaction of the IFNγ/JAK/STAT1 and JAK/STAT3 Signalling Pathways in EGFR-Mutated Lung Adenocarcinoma Cells. Yaguang Han, et al. J Oncol. 2022;2022:9016296. PMC9519310, F7
Text mining of the figure suggests these Homo sapiens genes: STAT1, EGFR, EGF, STAT3

Caption: Schematic illustration of the interaction between the IFNγ/JAK/STAT1 and JAK/STAT3 signalling pathways. The abnormal activation of the downstream JAK/STAT3 pathway in the EGFR mutation cell may have antagonistic effects on the STAT1 induced anti-tumor immune response, which may cause the IFNγ-JAK-STAT1 pathway to lose its function, resulting in the production of the immune tolerance of the EGFR mutant, which promotes immune escape. Summary diagram of molecular mechanism of the interaction between the IFNγ/JAK/STAT1 and JAK/STAT3 signalling pathways in lung cancer cells.
